A KEGG BRITE hierarchy

[C-Type lectins]
Lecticans
  K06792 AGC1, CSPG1; aggrecan 1
  K06795 BCAN; brevican
  K06793 VCAN, CSPG2; versican core protein
  K06794 NCAN, CSPG3; neurocan core protein
  K23380 FREM1_2; FRAS1-related extracelluar matrix protein 1/2
Asialoglycoprotein and DC receptors
  K10063 ASGR1; asialoglycoprotein receptor 1
  K10064 ASGR2; asialoglycoprotein receptor 2
  K06721 CLEC10A, CLECSF13, CLECSF14, CD301; C-type lectin domain family 10 member A
  K06563 CLEC4L_M, DC-SIGN, CD209, CD299; C-type lectin domain family 4 member L/M
  K06468 FCER2, CD23; low affinity immunoglobulin epsilon Fc receptor
  K10061 CLEC4G; C-type lectin superfamily 4 member G
  K17513 CLEC17A; C-type lectin superfamily 17 member A
  K10057 CLEC4A, CD367; C-type lectin domain family 4 member A
  K06723 CLEC4C, CLECSF11, CLECSF7, CD303; C-type lectin domain family 4 member C
  K10058 CLEC4D, MCL, CD368; C-type lectin domain family 4 member D
  K10059 CLEC4E, MINCLE; C-type lectin domain family 4 member E
  K17514 CLEC6A, DECTIN2; C-type lectin domain family 6 member A
  K10060 CLEC4F, CLECSF13; C-type lectin domain family 4 member F
  K06561 CD207; CD207 antigen
  K10062 COLEC12; collectin sub-family member 12
Collectins
  K10065 COLEC10; collectin sub-family member 10
  K10066 COLEC11; collectin sub-family member 11
  K03991 MBL; mannose-binding lectin
  K10067 SFTPA; pulmonary surfactant-associated protein A
  K10068 SFTPD, SFTP4; pulmonary surfactant-associated protein D
Selectins
  K06494 SELE, CD62E; selectin, endothelial cell
  K06495 SELL, CD62L; selectin, lymphocyte
  K06496 SELP, CD62P; selectin, platelet
NK cell receptors
  K06504 CD72; CD72 antigen
  K23459 KLRA, LY49; killer cell lectin-like receptor subfamily A
  K06543 KLRB, CD161; killer cell lectin-like receptor subfamily B
  K06541 KLRC1, NKG2A; killer cell lectin-like receptor subfamily C1
  K24233 KLRC2_3, NKG2C_E; killer cell lectin-like receptor subfamily C2/3
  K24234 KLRC4, NKG2F; killer cell lectin-like receptor subfamily C4
  K06516 KLRD1, CD94; killer cell lectin-like receptor subfamily D member 1
  K27938 KLRE1, NKG2I; killer cell lectin-like receptor subfamily E memeber 1
  K10075 KLRF1; killer cell lectin-like receptor subfamily F member 1
  K10076 KLRG1; killer cell lectin-like receptor subfamily G member 1
  K27937 KLRG2, CLEC15B; killer cell lectin-like receptor subfamily G member 2
  K27939 KLRI; killer cell lectin-like receptor subfamily I
  K06728 KLRK1, CD314; killer cell lectin-like receptor subfamily K member 1
  K08763 OLR1; oxidised low-density lipoprotein receptor 1
  K10069 CLEC1A; C-type lectin domain family 1 member A
  K10070 CLEC1B; C-type lectin domain family 1 member B
  K22680 CLEC2A; C-type lectin domain family 2 member A
  K10071 CLEC2B; C-type lectin domain family 2 member B
  K06502 CD69; CD69 antigen
  K10072 CLEC2D; C-type lectin domain family 2 member D
  K22681 CLEC2L; C-type lectin domain family 2 member L
  K10073 CLEC5A; C-type lectin domain family 5 member A
  K10074 CLEC7A, DECTIN1, CD369; C-type lectin domain family 7 member A
  K17515 CLEC9A, CD370; C-type lectin domain family 9 member A
  K17516 CLEC12A, CD371; C-type lectin domain family 12 member A
  K17517 CLEC12B; C-type lectin domain family 12 member B
  K17518 CLECL1; C-type lectin-like domain family 1
  K24585 BZLF2; Lymphocryptovirus glycoprotein 42
Others
  K06560 MRC, CD206, CD280; mannose receptor, C type
  K06559 LY75, CD205; lymphocyte antigen 75
  K27940 CLEC19A; C-type lectin domain family 19 member A
  K25727 REG1_2_3; regenerating islet-derived protein 1/2/3
  K22244 REG4; regenerating islet-derived protein 4
  K10077 LAYN; layilin
  K10078 CHODL; chondrolectin
  K17519 CLEC3A; C-type lectin domain family 3 member A
  K17520 CLEC3B; C-type lectin domain family 3 member B
  K17521 CLEC11A; C-type lectin domain family 11 member A
  K04985 PKD1; polycystin 1
  K04988 PKD1L2; polycystin 1L2
  K04989 PKD1L3; polycystin 1L3
  K24332 ATRN; attractin
  K06722 CD302; CD302 antigen
  K10786 PRG2, MBP; bone marrow proteoglycan
  K25722 PRG3; proteoglycan 3
  K27941 DGCR2, IDD; integral membrane protein DGCR2/IDD
  K17528 CLEC14A; C-type lectin domain family 14 member A
  K03907 THBD, CD141; thrombomodulin
  K06706 CD248, CD164L1; CD248 antigen, endosialin
  K06702 CD93; CDW93 antigen
  K22682 CLEC18; c-type lectin domain family 18
  K08115 CSPG4; chondroitin sulfate proteoglycan 4

[I-type lectins (Siglecs)]
K06548 SN, SIGLEC1, CD169; sialoadhesin
K06467 CD22, SIGLEC2; CD22 antigen
K06473 CD33, SIGLEC3; CD33 antigen
K06771 MAG, GMA, SIGLEC4; myelin associated glycoprotein
K06549 SIGLEC5, CD170; sialic acid binding Ig-like lectin 5
K06738 SIGLEC6, CD327; sialic acid binding Ig-like lectin 6
K06739 SIGLEC7, CD328; sialic acid binding Ig-like lectin 7
K06748 SIGLEC8; sialic acid binding Ig-like lectin 8
K06740 SIGLEC9, CD329; sialic acid binding Ig-like lectin 9
K06749 SIGLEC10; sialic acid binding Ig-like lectin 10
K06750 SIGLEC11; sialic acid binding Ig-like lectin 11
K10079 SIGLEC12, SIGLECL1; sialic acid binding Ig-like lectin 12
K24328 SIGLEC13; sialic acid binding Ig-like lectin 13
K24329 SIGLEC14; sialic acid binding Ig-like lectin 14
K16352 SIGLEC15; sialic acid binding Ig-like lectin 15
K24330 SIGLEC16; sialic acid binding Ig-like lectin 16
K06490 ICAM1, CD54; intercellular adhesion molecule 1
K06523 ICAM2, CD102; intercellular adhesion molecule 2
K06486 ICAM3, CD50; intercellular adhesion molecule 3
K06471 PECAM1, CD31; platelet/endothelial cell adhesion molecule
K06527 VCAM1, CD106; vascular cell adhesion molecule 1
K06550 L1CAM, CD171; L1 cell adhesion molecule
K06491 NCAM, CD56; neural cell adhesion molecule
K06449 CD2; T-cell surface glycoprotein CD2
K06510 CD83; CD83 antigen
K06770 MPZ; myelin protein zero
K27942 K27942; hemolin

[L-type lectins]
K10080 LMAN1, ERGIC53; lectin, mannose-binding 1
K10081 LMAN1L, ERGL; lectin, mannose-binding 1-like
K10082 LMAN2, VIP36; lectin, mannose-binding 2
K10083 LMAN2L, VIPL; lectin, mannose-binding 2-like
K08054 CANX; calnexin
K09551 CLGN; calmegin
K08057 CALR; calreticulin
K10098 CALR3; calreticulin 3
K23267 APCS, SAP; serum amyloid P component
K16143 CRP; C-reactive protein

[M-type lectins]
K10084 EDEM1; ER degradation enhancer, mannosidase alpha-like 1
K10085 EDEM2; ER degradation enhancer, mannosidase alpha-like 2
K10086 EDEM3; ER degradation enhancer, mannosidase alpha-like 3

[P-type lectins]
K08288 PRKCSH; protein kinase C substrate 80K-H
K10087 GNPTG, GNPTAG; N-acetylglucosamine-1-phosphate transferase, gamma subunit
K10088 OS9; protein OS-9
K10089 M6PR; cation-dependent mannose-6-phosphate receptor
K06564 IGF2R, CD222; insulin-like growth factor 2 receptor

[S-type lectins (Galectins)]
K06830 LGALS1; galectin-1
K10090 LGALS2; galectin-2
K06831 LGALS3; galectin-3
K10091 LGALS4; galectin-4
K17522 LGALS5; galectin-5
K10092 LGALS7; galectin-7
K06832 LGALS8; galectin-8
K10093 LGALS9; galectin-9
K13334 CLC, LGALS10; eosinophil lysophospholipase (galectin-10) [EC:3.1.1.5]
K10095 LGALS12; galectin-12
K10096 LGALS13_14_16; galectin-13/14/16

[F-box lectins]
K10099 FBXO2, NFB42; F-box protein 2
K10100 FBXO6; F-box protein 6
K10101 FBXO17, FBXO26; F-box protein 17
K10102 FBXO27; F-box protein 27
K10103 FBXO44; F-box protein 44

[Ficolins]
K10104 FCN; ficolin

[Chitinase-like lectins]
K17523 CHI3L1_2; chitinase-3-like protein 1/2
K17524 CHI3L3_4; chitinase 3-like 3/4
K17525 CHID1; chitinase domain-containing protein 1
K17526 OVGP1; oviduct-specific glycoprotein

[F-type lectins]
----- Fucolectin
----- European eel agglutinin, Anguilla anguilla agglutinin (AAA)

[Intelectins]
K17527 ITLN; intelectin

[R-type lectins]
K10948 hlyA; hemolysin
  lassification taken and modified from Consortium for Functional Glycomics and Animal lectins home

The hierarchy described above: Lectins
KEGG BRITE hierarchy ko04091
